A compound

Properties
Formula: C7H16N3O8P
Exact mass: 301.0675
Mol weight: 301.19

Reactions
L-Arginine + 1-Amino-1-deoxy-scyllo-inositol 4-phosphate <=> L-Ornithine + this compound (R03477, EC 2.1.4.2)
this compound + H2O <=> 1-Guanidino-1-deoxy-scyllo-inositol + Orthophosphate (R03496, EC 3.1.3.40)

Pathways
Streptomycin biosynthesis (map00521)
Biosynthesis of secondary metabolites (map01110)

The compound described above: 1-Guanidino-1-deoxy-scyllo-inositol 4-phosphate
KEGG compound C01294
Also called: N-Amidino-scyllo-inosamine 4-phosphate

Cross-references
PubChem: 4513
NIKKAJI: J995.834G
